cyadox
Rattus, Comparative Toxicogenomics Database, MeSH C020728

Cyadox results in increased expression of mRNA:
- CXCL13, CYP1A1, CYP2A2, EGR1, FAM134B, HMGCR, HSD11B1, IGFBP2, NFE2, NR1D1, PCSK9, PFKFB1, PIR, SCD (PMID 36330926)

Cyadox results in decreased expression of mRNA:
- ACOT1, ACSM2, APOA4, COLQ, CYP17A1, DAO, GABBR1, HSPB1, PEX11A, SULT1C3, TMEM55A, VNN1 (PMID 36330926)
